Negative feedback regulation of FGF8 signaling by Mkp3 (Mouse) ( FGF signaling pathway )

Organism: Mus musculus
Source: INOH (Pathway Commons 12) MI0023840

Evidence (PubMed): 15082862, 16111545

Steps:

Step 1: Binding
Equation: Mkp3 (Dusp6) + ERK1/2_p {phosphorylated} => ERK1/2_p:Mkp3 {form 1}
Takes place in: cytosol
Where:
  ERK1/2_p: any of MAPK3, MAPK1
  ERK1/2_p:Mkp3 {form 1} = complex of ERK1/2_p {phosphorylated}, Mkp3 (Dusp6)
Evidence (PubMed): 16111545

Participating genes (1): Dusp6
Homo sapiens genes: MAPK1, MAPK3